Pathway figure: Intracellular signaling pathways of LGR4
Paper: LGR4 (GPR48): The Emerging Inter-Bridge in Osteoimmunology. Wonbong Lim, et al. Biomedicines. 2025 Mar;13(3). PMC11940432, F2
Possible Homo sapiens genes, matched automatically to the figure's text: LGR4, ZNRF3, LRP5, LRP6, APC, CTNNB1, PITX2

Caption: Intracellular signaling pathways of LGR4. As a classical GPCR, upon ligand binding to LGR4, it activates heterotrimeric G-proteins to transduce a cytoplasmic signal. After ligand binding, LGR4 activates several corresponding downstream signaling pathways, primarily the cAMP/PKA, Gαq/GSK3β, and Wnt/β-catenin signaling pathways. LGR4 mediates cAMP/PKA/CREB signaling by activating the heterotrimeric Gαs protein, which affects the transcription of target genes, such as Pitx2, Atf4, CD14, and Esr1. Meanwhile, LGR4 can interact with other ligands, such as RANKL, and activate Gαq, which causes intracellular Ca2+ release and suppresses the GSK3β-mediated activation of the nuclear translocation of NFATc1, eventually inhibiting osteoclastogenesis. In addition, RSPOs and Norrin have recently been identified as ligands of LGR4 that potentiate Wnt/β-catenin signaling. As ligands of LGR4, RSPOs potentiate Wnt/β-catenin signaling primarily via two methods. First, upon the binding of RSPOs to LGR4, ZNRF3/RNF43 is inhibited, and the Wnt/β-catenin signaling pathway is activated. The deubiquitinating enzyme USP42 can protect ZNRF3/RNF43 from ubiquitination and degradation and, thus, inhibit Wnt/β-catenin signaling. Second, in the presence of RSPOs, IQGAP1 is recruited by LGR4, and its affinity towards DVL is enhanced. Through IQGAP1–DVL interactions, a supercomplex with the Wnt signalosome is formed. IQGAP1 moves MEK1/2 to phosphorylate LRP5/6, which interacts with Axin and inhibits β-catenin phosphorylation
